(5Z)-icosenoate biosynthesis

Organisms with evidence: Limnanthes alba, Limnanthes douglasii
Source: MetaCyc

Reaction steps:
1. arachidoyl-CoA + oxygen + 2 ferrocytochrome b5 + 2 H+ => (5Z)-icosenoyl-CoA + 2 H2O + 2 ferricytochrome b5 (EC 1.14.19.10; RXN-8372)
   enzyme: icosanoyl-CoA desaturase [Limnanthes douglasii], encoded by DES (Q9FV68)

Genes (1): DES

Identifier: PWY-5361
Synonyms: Δ5-eicosenoic acid biosynthesis; Δ5-eicosenoate biosynthesis; Δ5-icosenoic acid biosynthesis; (5Z)-icos-5-enoate biosynthesis; Δ5-icosenoate biosynthesis
Pathway class: Unsaturated Fatty Acid Biosynthesis
Linked pathways: arachidoyl-CoA -> very long chain fatty acid biosynthesis I
Expected taxonomic range: Magnoliopsida
Expected taxonomic range: Magnoliopsida
References: PMID 10982439, 7294800, 16661496

Summary:
Oleate (18:1Δ9) is the most commonly found mono-unsaturated fatty acids in plant oils. However a number of other mono-unsaturated fatty acid species are naturally accumulated in some plants. The seed oil of Limnanthes alba (meadowfoam) has high content of Δ5 unsaturated C20 and C22 fatty acids, with (5Z)-icos-5-enoate (20:1Δ5) accounting for 60% of the total fatty acids. The high content of (5Z)-icos-5-enoate makes the meadowfoam seed oil desirable for use in cosmetics, surfactants and lubricants.

The biosynthesis of (5Z)-icosenoate biosynthesis in Limnanthes alba has several novel features. Firstly, the elongation step, which is catalyzed by saturated fatty acid-specific FAE1, starts with palmitate (16:0) instead of stearate (18:0) or oleate (18:1). The latter two serve as the initial substrates for very long chain fatty acids biosynthesis in most plant species [PMID 16661496].

Secondly, the Δ5 double bond is introduced by an acyl-CoA desaturase [PMID 7294800, 10982439]. Acyl-CoA desaturation is the major route of monounsaturated fatty acid synthesis in animals and fungi, but is rarely found in plants, which usually use either an acyl-[acp] desaturase or an acyl-lipid desaturase (which act on fatty acids bound to coenzyme A or glycerol lipids, respectively, as substrates).
